# The Putative Trichomonas Porin-1 (T-Porin-1) Family (TC 1.B.90)

Transporter Classification Database family. Class 1: Channels/Pores; subclass 1.B: β-Barrel Porins.

The Putative Trichomonas Porin-1 (T-Porin-1) Family. This family of putative porins is believed to be present in hydrogenosomes of Trichomonas species (Rada et al. 2011). The protein from T. vaginalis is predicted to have 16 transmembrane β-strands. Many aspects of hydrogenosomes have been reviewed including an overview of hydrogenosome biogenesis, hydrogenosomal protein import, and the relationship between the peculiar structure of membrane translocases and its low inner membrane potential due to the lack of respiratory complexes (Tachezy et al. 2022). This review also summarizes the current state of knowledge on energy metabolism, the oxygen defense system, and iron/sulfur cluster assembly.